Candidate Homo sapiens genes, from OCR of the figure and alias matching: IRS4, IRS1, IRS2, MDM2
Candidate Mus musculus genes, from OCR of the figure and alias matching: Irs4, Irs1, Irs3, Irs2, ras, Mdm2

Caption: IGF-IR can form functional RTK/GPCR hybrids, thus aggregating tyrosine kinase and GPCR signaling. Ligand-dependent activation of classical kinase-dependent signaling with β-arrestin recruitment provokes GRK-dependent serine phosphorylation located in the IGF-IR C-domain. β-arrestin activates kinase desensitization and ubiquitination and initiates kinase-independent signaling through MAPK. Adapted from Worrall et al. Novel Mechanisms of Regulation of IGF-1R Action: Functional and Therapeutic Implications. Pediatr Endocrinol Rev. 2013 10:473-484.
Paper: Insulin-Like Growth Factor Pathway and the Thyroid. Terry J. Smith. Front Endocrinol (Lausanne). 2021;12:653627. PMC8212127, F3
Pathway figure: Insulin-Like Growth Factor Pathway and the Thyroid
